EC 4.2.3.78: beta-chamigrene synthase

Reaction catalysed:
- (2E,6E)-farnesyl diphosphate = (+)-beta-chamigrene + diphosphate
Comments:
- The recombinant enzyme from the plant Arabidopsis thaliana produces 27.3% (+)-alpha-barbatene, 17.8% (+)-thujopsene and 9.9% (+)-beta-chamigrene plus traces of other sesquiterpenoids.
- See EC 4.2.3.69 and EC 4.2.3.79.
Class: Lyases (EC 4.-.-.-) > Carbon-oxygen lyases (EC 4.2.-.-) > Acting on phosphates (EC 4.2.3.-)
Rhea reactions: (2E,6E)-farnesyl diphosphate = (+)-beta-chamigrene + diphosphate (RHEA:30379)
Cofactors recorded on its proteins: Mg(2+) (1), Mn(2+) (1)
Pathways recorded on its proteins:
- Secondary metabolite biosynthesis; terpenoid biosynthesis (1)

Swiss-Prot proteins (1 in 1 organisms):
- Arabidopsis thaliana (Mouse-ear cress): BS (Q4KSH9)
